Valine, leucine and isoleucine degradation in Acinetobacter baumannii AYE
Subsystem of iCN718, a genome-scale metabolic model of Acinetobacter baumannii AYE. It holds 14 reactions and 28 genes.

- (S)-3-Methyl-2-oxopentanoate + L-Glutamate <=> 2-Oxoglutarate + L-Isoleucine in the cytosol. Branched-chain-amino-acid transaminase, encoded by ABAYE_RS03435.
- L-Alanine + (S)-Methylmalonate semialdehyde <=> L-3-Aminoisobutanoate + Pyruvate in the cytosol. OOAP, encoded by ABAYE_RS06905.
- Butanoyl-CoA + FAD <=> 3-Methylbut-2-enoyl-CoA + FADH2 in the cytosol. ACCDH, encoded by (ABAYE_RS02925 or ABAYE_RS10295) or ABAYE_RS11570.
- 3-Hydroxyisovaleryl-CoA <=> 3-Methylbut-2-enoyl-CoA + H2O in the cytosol. HVE, no gene assigned.
- 3-Methylbut-2-enoyl-CoA + ATP C10H12N5O13P3 + Bicarbonate => 3-Methylglutaconyl-CoA + ADP C10H12N5O10P2 + Phosphate in the cytosol. MCTC_1, encoded by ABAYE_RS15345.
- FAD + Isobutyryl-CoA <=> 2-Methylprop-2-enoyl-CoA + FADH2 in the cytosol. R02661, encoded by ABAYE_RS02925 or ABAYE_RS10295.
- 2-Methylprop-2-enoyl-CoA + H2O => (S)-3-Hydroxyisobutyryl-CoA in the cytosol. 3-hydroxyacyl-CoA dehydratase (3-hydroxyisobutyryl-CoA) (mitochondria) (EC 4.2.1.17), encoded by ABAYE_RS02955 or ABAYE_RS05085 or ABAYE_RS10550 or ABAYE_RS11580 or ABAYE_RS11650 or ABAYE_RS11685 or ABAYE_RS11945 or ABAYE_RS11950 or ABAYE_RS13155 or ABAYE_RS14225 or ABAYE_RS15890 or ABAYE_RS18685 or ABAYE_RS18690.
- (S)-Methylmalonate semialdehyde + NAD+ => CO2 + Methylmalonate + NADH in the cytosol. MADH, encoded by ABAYE_RS05595 or ABAYE_RS07685 or ABAYE_RS11785 or ABAYE_RS14150.
- H+ + (S)-Methylmalonate semialdehyde + NADH <=> S-3-hydroxyisobutyrate + NAD+ in the cytosol. HACDH, encoded by ABAYE_RS07455 or ABAYE_RS12385 or ABAYE_RS17245.
- S-3-hydroxyisobutyrate + NAD+ => H+ + Malonate semialdehyde + NADH in the cytosol. HIBUTD, encoded by ABAYE_RS18705.
- 2-Methylbutanoyl-CoA + FAD <=> Trans-2-Methylbut-2-enoyl-CoA + FADH2 in the cytosol. 2-oxoisovalerate dehydrogenase (acylating; 3-methyl-2-oxopentanoate) (EC 1.3.99.3), encoded by ABAYE_RS02925 or ABAYE_RS10295.
- Trans-2-Methylbut-2-enoyl-CoA + H2O => (S)-3-Hydroxy-2-methylbutyryl-CoA in the cytosol. 2 Methylprop 2 enoyl CoA  2 Methylbut 2 enoyl CoA (EC 4.2.1.17), encoded by ABAYE_RS02955 or ABAYE_RS05085 or ABAYE_RS10550 or ABAYE_RS11580 or ABAYE_RS11650 or ABAYE_RS11685 or ABAYE_RS11945 or ABAYE_RS11950 or ABAYE_RS13155 or ABAYE_RS14225 or ABAYE_RS15890 or ABAYE_RS18685 or ABAYE_RS18690.
- (S)-3-Hydroxy-2-methylbutyryl-CoA + NAD+ <=> 2-Methyl-3-acetoacetyl-CoA + H+ + NADH in the cytosol. 3 hydroxyacyl CoA dehydrogenase  2 Methylacetoacetyl CoA (EC 1.1.1.35, 1.1.1.178), encoded by ABAYE_RS07455 or ABAYE_RS12385 or ABAYE_RS17245.
- 2-Methyl-3-acetoacetyl-CoA + CoA => Acetyl-CoA + Propanoyl-CoA in the cytosol. 2-Methylacetyl-CoA thiolase (EC 2.3.1.9, 2.3.1.16), encoded by ABAYE_RS17250.